Blue pigment (cpd14873) in ModelSEED biochemistry

formula C10H5N2O6, charge -1, mass 248.0; SMILES O=C1NC(=O)/C(=C2\C=C(O)C(=O)NC2=O)C=C1[O-]; InChIKey JUTQRXXDIORLET-ONEGZZNKSA-M

Synonyms: (5E)-6-hydroxy-5-(2-hydroxy-5-oxido-6-oxopyridin-3(6H)-ylidene)-2-oxo-2,5-dihydropyridin-3-olate; (E)-2,2',5,5'-Tetrahydroxy-6H,6'H-[3,3'-bipyridinylidene]-6,6'-dione; (E)-2,2',5,5'-tetrahydroxy-6H,6'H-(3,3'-bipyridinylidene)-6,6'-dione; (E)-2,2',5,5'-tetrahydroxy-6H,6'H-[3,3'-bipyridinylidene]-6,6'-dione; 4,5,4',5'-tetrahydroxy-3,3'-diazadiphenoquinone-(2,2'); Nicotine blue; nicotine blue

KEGG C16152; MetaCyc CPD-14081; ChEBI 64998

Formed in:
- O2 + 2,3,6-Trihydroxypyridine => Blue pigment (rxn07738)
- 2 O2 + 2 2,3,6-Trihydroxypyridine => 2 H2O2 + H+ + Blue pigment (rxn12015)
- 2 2,3,6-Trihydroxypyridine => 5 H+ + Blue pigment (rxn23356)
- H+ + 3,3'-bipyridine-2,2',5,5',6,6'-hexol + 2 NAD-P-OR-NOP <=> Blue pigment + 2 NADH-P-OR-NOP (rxn23357, EC 1.1.1.-)
- 2 NADP + H+ + 3,3'-bipyridine-2,2',5,5',6,6'-hexol <=> 2 NADPH + Blue pigment (rxn37176, EC 1.1.1.-)
- 2 NAD + H+ + 3,3'-bipyridine-2,2',5,5',6,6'-hexol <=> 2 NADH + Blue pigment (rxn37177, EC 1.1.1.-)
- NAD + 3,3'-bipyridine-2,2',5,5',6,6'-hexol => NADH + Blue pigment (rxn40025, EC 1.1.1.328)
- NADP + 3,3'-bipyridine-2,2',5,5',6,6'-hexol => NADPH + Blue pigment (rxn40026)
- 3,3'-bipyridine-2,2',5,5',6,6'-hexol + NAD-P-OR-NOP <=> Blue pigment + NADH-P-OR-NOP (rxn46574, EC 1.1.1.328)
- 2 2,3,6-Trihydroxypyridine + 2 Acceptor <=> Blue pigment + 2 Donor-H2 (rxn48135)